MNXR120120: [Wnt protein] O-palmitoleoyl-L-serine hydrolase

Reaction: (9Z)-hexadecenoate + a [Wnt protein]-L-serine + H(+) = O-[(9Z)-hexadecenoyl]serine residue + H2O
Mass and charge balanced.
EC numbers: 3.1.1.98 ([Wnt protein] O-palmitoleoyl-L-serine hydrolase)

The same reaction in each source database:
- MetaCyc RXN-16482: a [Wnt protein]-O-palmitoleoyl-L-serine + H2O => a [Wnt protein]-L-serine + palmitoleate + H+
